Prkaca
Rattus norvegicus, iPTMnet

Note: the organism is that of the substrates

Substrates (phosphorylation sites) (3):
- Hand1 (heart and neural crest derivatives expressed 1): S109 (SIGNOR); S98 (SIGNOR); T107 (SIGNOR); PMID 14636580
- Hmgcr (3-hydroxy-3-methylglutaryl-CoA reductase): S871 (SIGNOR); PMID 2369897
- Snap25 (synaptosome associated protein 25): T138 (SIGNOR); PMID 12459461
